Candidate Homo sapiens genes, from OCR of the figure and alias matching: ELK1, ZC3H4, ATL3, GAS6, MTOR, BECN1, MYD88, TLR4

Caption: Related molecular mechanisms and effects during the process of silica-induced autophagy. Silica invasion led to the accumulation of autophagosomes and the disruption of lysosomes, thereby breaking the function of autophagic degradation through the PI3K/Akt/mTOR signaling pathway. Under silica circumstances, ZC3H4 and MCPIP1 both activated autophagy activity. Concretely, ZC3H4 was enhanced not only by the up-regulation of circZC3H4, but also by the transcription of ZC3H4 mRNA via phosphorylation of Elk-1. Furthermore, the interaction of Gas6 and its receptor, Mer, boosted autophagy activity. In addition, Fe atoms were found to be accumulated on the surface of silica, which further magnified the pathological damage of the autophagic process. LPS, nicotine, and habitual smoking all led to the blockade of autophagic degradation. Specifically, TLR4/Myd88 or TLR4/TICAM signaling pathways might be involved in the autophagy induced by silica together with LPS. Particularly, natural products like tre and kea had a protective function in the degradation process of autophagic substrates. When silica invaded, dioscin removed redundant damaged mitochondria through AM mitophagy, and ATL-III protected AM autophagic degradation via an mTOR-dependent signaling pathway.
Paper: The Mechanism and Effect of Autophagy, Apoptosis, and Pyroptosis on the Progression of Silicosis. Shiyi Tan, et al. Int J Mol Sci. 2021 Aug;22(15):8110. PMC8348676, F1
Pathway figure: Mechanism and Effect of Autophagy, Apoptosis, and Pyroptosis on the Progression of Silicosis
